Organism: Mus musculus

Ligands in cell-cell communication lists:
Pip (Prolactin-inducible protein homolog): listed by OmniPath ligrecextra, Skelly 2018; PMID 32196115
Lgals3 (Galectin-3): listed by NicheNet v1; predicted
Msmb (Beta-microseminoprotein): listed by Cain 2020
S100a8 (Protein S100-A8): listed by ConnectomeDB2025; inferred from the human pair; PMID 27388991

Receptor: Nptn
Protein name: Neuroplastin